Organism: Homo sapiens
Modification: phosphorylation

Substrates and sites (the sources may list a subunit or partner of the modifying enzyme):
MYLK: Ser815 [KEA; PMID 7711037]

Enzyme: PKIB
Protein name: cAMP-dependent protein kinase inhibitor beta